[4-(5,5-dimethylcyclohex-1-en-1-yl)-cyclohex-1-en-1-yl] methanol (cpd23970) in ModelSEED biochemistry

formula C15H24O, charge 0, mass 220.0; SMILES CC1(C)CCC=C([C@@H]2CC=C(CO)CC2)C1; InChIKey TWLSWZMXZCBDMX-CYBMUJFWSA-N

Synonyms: (S)-beta-macrocarpen-15-ol; [(1S)-5',5'-dimethyl[1,1'-bi(cyclohexane)-1',3-dien]-4-yl]methanol; [(4S)-4-(5,5-dimethylcyclohex-1-en-1-yl)-cyclohex-1-en-1-yl] methanol; [(4S)-4-(5,5-dimethylcyclohex-1-en-1-yl)-cyclohex-1-en-1-yl]methanol

MetaCyc CPD-13626; ChEBI 141850

Formed in:
- NADPH + O2 + H+ + (S)-beta-Macrocarpene => H2O + NADP + [4-(5,5-dimethylcyclohex-1-en-1-yl)-cyclohex-1-en-1-yl] methanol (rxn23084, EC 1.14.13.-)
- O2 + (S)-beta-Macrocarpene + Reduced flavin <=> H2O + H+ + Flavin + [4-(5,5-dimethylcyclohex-1-en-1-yl)-cyclohex-1-en-1-yl] methanol (rxn47020)
- O2 + (S)-beta-Macrocarpene + reduced [NADPH--hemoprotein reductase] <=> H2O + H+ + [4-(5,5-dimethylcyclohex-1-en-1-yl)-cyclohex-1-en-1-yl] methanol + oxidized [NADPH--hemoprotein reductase] (rxn54309)
Consumed in:
- NADPH + O2 + H+ + [4-(5,5-dimethylcyclohex-1-en-1-yl)-cyclohex-1-en-1-yl] methanol => 2 H2O + NADP + 4-(5,5-dimethylcyclohex-1-en-1-yl)cyclohex-1-ene-1-carbaldehyde (rxn23085, EC 1.14.13.-)
- O2 + Reduced flavin + [4-(5,5-dimethylcyclohex-1-en-1-yl)-cyclohex-1-en-1-yl] methanol <=> 2 H2O + H+ + Flavin + 4-(5,5-dimethylcyclohex-1-en-1-yl)cyclohex-1-ene-1-carbaldehyde (rxn45350)
- O2 + [4-(5,5-dimethylcyclohex-1-en-1-yl)-cyclohex-1-en-1-yl] methanol + reduced [NADPH--hemoprotein reductase] <=> 2 H2O + H+ + 4-(5,5-dimethylcyclohex-1-en-1-yl)cyclohex-1-ene-1-carbaldehyde + oxidized [NADPH--hemoprotein reductase] (rxn54310)